N-tetradecanoyl tyrosine biosynthetic gene cluster from uncultured bacterium CSL12 (MIBiG BGC0001687)

Organism: uncultured bacterium CSL12 (NCBI taxon 1091567)
Biosynthetic class: other
Locus: JF429409.1
Annotation: completeness unknown, quality questionable.

Compounds
- N-tetradecanoyl tyrosine: C21H35NO4, 365.2566 Da; SMILES CCCCCCCCCCCC(=O)N[C@@H](Cc1ccc(O)cc1)C(O)O

Genes, in cluster order
- AEQ20407.1: Zn-dependent alcohol dehydrogenase. predicted role: biosynthetic, additional; domains ADH_N
- AEQ20408.1: metallopeptidase family M24 protein. predicted role: biosynthetic, additional
- AEQ20409.1: tripartite tricarboxylate transporter family receptor protein
- AEQ20410.1: putative dehydrogenase protein. predicted role: biosynthetic, additional
- AEQ20411.1: putative dehydrogenase protein. predicted role: biosynthetic, additional
- AEQ20412.1: SMP-30/gluconolaconase/LRE-like region-containing protein
- AEQ20413.1: gluconolactonase protein
- AEQ20414.1: amidohydrolase protein
- AEQ20415.1: 3-hydroxyisobutyrate dehydrogenase protein. predicted role: biosynthetic, additional; domains 2-Hacid_dh_C
- AEQ20416.1: putative acyl esterase protein. predicted role: biosynthetic, additional; domains PF00561
- AEQ20417.1: tripartite tricarboxylate transporter family receptor protein
- AEQ20418.1: tripartite tricarboxylate transporter family receptor protein
- AEQ20419.1: YaeQ protein
- AEQ20420.1: PEP-CTERM motif protein of unknown function DUF1555
- AAG53691.1: long-chain N-acyl amino acid synthase. predicted role: biosynthetic; domains NasY
- AEQ20421.1: FMN- or FAD-dependent nitroreductase family protein. predicted role: biosynthetic, additional; domains PF00881
- AEQ20422.1: ThiF/MoeB/HesA family E1-like protein. predicted role: biosynthetic, additional; domains ThiF
- AEQ20423.1: PEP-CTERM motif protein of unknown function DUF1555
- AEQ20424.1: transposase. predicted role: other
- AEQ20425.1: transposase DDE domain protein. predicted role: other
- AEQ20426.1: tripartite tricarboxylate transporter family receptor protein
- AEQ20427.1: hypothetical protein
- AEQ20428.1: hypothetical protein
- AEQ20429.1: PilZ domain protein
- AEQ20430.1: type I periplasmic ligand-binding domain of uncharacterized ABC-type transport systems protein
- AEQ20431.1: hypothetical protein
- AEQ20432.1: chaperonin 10 Kd subunit (GroES) protein
- AEQ20433.1: chaperonin GroEL protein. predicted role: other
- AEQ20434.1: putative inner membrane protein
- AEQ20435.1: alpha/beta hydrolase
- AEQ20436.1: hypothetical protein
- AEQ20437.1: tetratricopeptide repeat domain lipoprotein. predicted role: other

References: PMID 15528554, PMID 21840974